Mycothiol
KEGG compound C06717

Properties
- Formula: C17H30N2O12S
- Exact mass: 486.1519
- Mol weight: 486.49

Reactions
- Formaldehyde + Mycothiol + NAD+ <=> S-Formylmycothiol + NADH + H+ (R05307, EC 1.2.1.-)
- 2 Mycothiol + NAD+ <=> Mycothione + NADH + H+ (R05715, EC 1.8.1.15)
- 2 Mycothiol + NADP+ <=> Mycothione + NADPH + H+ (R05716, EC 1.8.1.15)
- 1-O-[2-(L-Cysteinamido)-2-deoxy-alpha-D-glucopyranosyl]-1D-myo-inositol + Acetyl-CoA <=> Mycothiol + CoA (R09622, EC 2.3.1.189)
- S-(Hydroxymethyl)mycothiol + NAD+ + H2O <=> Formate + Mycothiol + NADH + H+ (R10301, EC 1.1.1.306)
- Formaldehyde + Mycothiol <=> S-(Hydroxymethyl)mycothiol (R10302)

Comment
- Same as: G11174

Cross-references
- PubChem: 8940
- ChEBI: 16768
- KNApSAcK: C00028629
- PDB-CCD: XGZ[PDBj]
- J-GLOBAL: J663.936D
